Alpha-ribazole biosynthesis in Chlorobaculum tepidum (strain ATCC 49652 / DSM 12025 / NBRC 103806 / TLS) (Chlorobium tepidum)

Class: Nucleoside biosynthesis

Sub-pathway: alpha-ribazole from 5,6-dimethylbenzimidazole
Step 1 of 2: Nicotinate-nucleotide--dimethylbenzimidazole phosphoribosyltransferase, gene cobT (CT0946), UniProt Q8KDU8, EC 2.4.2.21
  5,6-dimethylbenzimidazole + nicotinate beta-D-ribonucleotide = alpha-ribazole 5'-phosphate + nicotinate + H(+) [RHEA:11196]
  Evidence for the pathway: by sequence model
